Canalicular multispecific organic anion transporter 2 (ABCC3, UniProt O15438)

Organism: Homo sapiens

Transport:
Etoposide: Liver => Nucleus; transporter in Cell Membrane
Lamivudine: Cytoplasm => Extracellular Space; Lamivudine-monophosphate: Cytoplasm => Extracellular Space; transporter in Cell Membrane
Vinblastine [Cytosol] + Water [Cytosol] + Adenosine triphosphate [Cytosol] => Vinblastine [Extracellular Space] + Phosphate [Cytosol] + Adenosine diphosphate [Cytosol]; enzyme in Cell Membrane
Vindesine [Cytosol] + Adenosine triphosphate [Cytosol] + Water [Cytosol] => Vindesine [Extracellular Space] + Adenosine diphosphate [Cytosol] + Phosphate [Cytosol]; enzyme in Cell Membrane
Vincristine [Cytosol] + Adenosine triphosphate [Cytosol] + Water [Cytosol] => Vincristine [Extracellular Space] + Adenosine diphosphate [Cytosol] + Phosphate [Cytosol]; enzyme in Cell Membrane
Vinorelbine [Cytosol] + Adenosine triphosphate [Cytosol] + Water [Cytosol] => Vinorelbine [Extracellular Space] + Adenosine diphosphate [Cytosol] + Phosphate [Cytosol]; enzyme in Cell Membrane
Etoposide [Liver, Cytoplasm] + Water [Liver, Cytoplasm] + Adenosine triphosphate [Liver, Cytoplasm] => Etoposide [Extracellular Space] + Phosphate [Liver, Cytoplasm] + Adenosine diphosphate [Liver, Cytoplasm]; enzyme in Liver, Hepatocyte, Cell Membrane
Lamivudine [Cytoplasm] + Water [Cytoplasm] + Adenosine triphosphate [Cytoplasm] => Lamivudine [Extracellular Space] + Phosphate [Cytoplasm] + Adenosine diphosphate [Cytoplasm]; enzyme in Cell Membrane
Lamivudine-monophosphate [Cytoplasm] + Water [Cytoplasm] + Adenosine triphosphate [Cytoplasm] => Lamivudine-monophosphate [Extracellular Space] + Phosphate [Cytoplasm] + Adenosine diphosphate [Cytoplasm]; enzyme in Cytoplasm

Function:
May act as an inducible transporter in the biliary and intestinal excretion of organic anions. Acts as an alternative route for the export of bile acids and glucuronides from cholestatic hepatocytes